Sulfobromophthalein
Homo sapiens, Comparative Toxicogenomics Database, MeSH D013448

Sulfobromophthalein results in decreased activity of protein:
- SLCO1B1, SLCO2B1 (PMID 31364238)
- SLC22A11 (PMID 38761188)
- SLC46A1 (PMID 17475902)

Sulfobromophthalein binds to protein:
- GSTA1 (PMID 15147239)

Interactions in context:
- ABCC2 protein affects the export of Sulfobromophthalein (PMID 16046661)
- Sulfobromophthalein inhibits the reaction [SLCO1B3 protein results in increased uptake of CCK protein modified form] (PMID 25106415)
- Sulfobromophthalein binds to and affects the folding of and affects the activity of GSTA1 protein (PMID 9826190)
- Sulfobromophthalein inhibits the reaction [SLC10A1 protein results in increased uptake of Dehydroepiandrosterone Sulfate] (PMID 34079822)
- Sulfobromophthalein inhibits the reaction [SLC10A1 protein results in increased uptake of Taurocholic Acid] (PMID 25106415, 34079822)
- Sulfobromophthalein inhibits the reaction [SLC10A1 protein results in increased uptake of Taurolithocholic Acid] (PMID 34079822)
- Sulfobromophthalein inhibits the reaction [SLC10A2 protein results in increased uptake of Taurocholic Acid] (PMID 34079822)
- Sulfobromophthalein inhibits the reaction [SLC10A2 protein results in increased uptake of Taurolithocholic Acid] (PMID 34079822)
- Sulfobromophthalein inhibits the reaction [SLC10A6 protein results in increased uptake of Dehydroepiandrosterone Sulfate] (PMID 34079822)
- Sulfobromophthalein inhibits the reaction [SLC10A6 protein results in increased uptake of Taurolithocholic Acid] (PMID 34079822)
- Sulfobromophthalein inhibits the reaction [SLC16A2 protein results in increased uptake of Triiodothyronine] (PMID 28119167)
- Sulfobromophthalein inhibits the reaction [SLC22A11 protein affects the transport of estrone sulfate] (PMID 10660625)
- Sulfobromophthalein inhibits the reaction [SLC22A11 protein results in increased import of perfluorooctanoic acid] (PMID 20639259)
- Sulfobromophthalein inhibits the reaction [SLC22A11 protein results in increased uptake of Thyroxine] (PMID 38761188)
- Sulfobromophthalein inhibits the reaction [SLC22A6 protein results in increased uptake of p-Aminohippuric Acid] (PMID 11602689)
- Sulfobromophthalein inhibits the reaction [SLC46A1 protein results in increased transport of Folic Acid] (PMID 17475902)
- Sulfobromophthalein inhibits the reaction [SLCO1A2 protein results in increased uptake of Quercetin] (PMID 24947867)
- Apigenin inhibits the reaction [SLCO1B1 protein results in increased import of Sulfobromophthalein] (PMID 22394605)
- Budesonide inhibits the reaction [SLCO1B1 protein results in increased uptake of Sulfobromophthalein] (PMID 21430235)
- Clarithromycin inhibits the reaction [SLCO1B1 protein results in increased uptake of Sulfobromophthalein] (PMID 21430235)
- Cyclosporine inhibits the reaction [SLCO1B1 protein results in increased uptake of Sulfobromophthalein] (PMID 21430235)
- glimepiride affects the reaction [SLCO1B1 protein results in increased uptake of Sulfobromophthalein] (PMID 23121773)
- Hematoporphyrins inhibits the reaction [SLCO1B1 protein results in increased import of Sulfobromophthalein] (PMID 19560444)
- kaempferol inhibits the reaction [SLCO1B1 protein results in increased import of Sulfobromophthalein] (PMID 22394605)
- naringenin inhibits the reaction [SLCO1B1 protein results in increased import of Sulfobromophthalein] (PMID 22394605)
- naringin inhibits the reaction [SLCO1B1 protein results in increased import of Sulfobromophthalein] (PMID 22394605)
- phytochlorin inhibits the reaction [SLCO1B1 protein results in increased import of Sulfobromophthalein] (PMID 19560444)
- Pravastatin inhibits the reaction [SLCO1B1 protein results in increased uptake of Sulfobromophthalein] (PMID 21430235)
- Quercetin inhibits the reaction [SLCO1B1 protein results in increased import of Sulfobromophthalein] (PMID 22394605)
- Rifampin inhibits the reaction [SLCO1B1 protein results in increased uptake of Sulfobromophthalein] (PMID 21430235)
- Rutin inhibits the reaction [SLCO1B1 protein results in increased import of Sulfobromophthalein] (PMID 22394605)
- SLCO1B1 protein affects the import of Sulfobromophthalein (PMID 16046661)
- SLCO1B1 protein results in increased import of Sulfobromophthalein (PMID 19560444, 22394605)
- SLCO1B1 protein results in increased susceptibility to Sulfobromophthalein (PMID 20171238)
- SLCO1B1 protein results in increased uptake of Sulfobromophthalein (PMID 21430235, 23121773)
- Sulfobromophthalein inhibits the reaction [SLCO1B1 protein results in increased import of estrone sulfate] (PMID 27450509)
- Sulfobromophthalein inhibits the reaction [SLCO1B1 protein results in increased susceptibility to cyanoginosin LR] (PMID 20171238, 26134461)
- Sulfobromophthalein inhibits the reaction [SLCO1B1 protein results in increased susceptibility to Okadaic Acid] (PMID 26134461)
- Sulfobromophthalein inhibits the reaction [SLCO1B1 protein results in increased uptake of (5-(3-(4-(2-bromo-5-fluorophenoxy)piperidin-1-yl)isoxazol-5-yl)-2H-tetrazol-2-yl)acetic acid] (PMID 21661758)
- Sulfobromophthalein inhibits the reaction [SLCO1B1 protein results in increased uptake of Atorvastatin] (PMID 25106415)
- Sulfobromophthalein inhibits the reaction [SLCO1B1 protein results in increased uptake of estrone sulfate] (PMID 25106415, 27989701)
- Apigenin inhibits the reaction [SLCO1B3 protein results in increased import of Sulfobromophthalein] (PMID 22394605)
- Budesonide inhibits the reaction [SLCO1B3 protein results in increased uptake of Sulfobromophthalein] (PMID 21430235)
- Clarithromycin inhibits the reaction [SLCO1B3 protein results in increased uptake of Sulfobromophthalein] (PMID 21430235)
- Cyclosporine inhibits the reaction [SLCO1B3 protein results in increased uptake of Sulfobromophthalein] (PMID 21430235)
- glimepiride affects the reaction [SLCO1B3 protein results in increased uptake of Sulfobromophthalein] (PMID 23121773)
- kaempferol inhibits the reaction [SLCO1B3 protein results in increased import of Sulfobromophthalein] (PMID 22394605)
- naringenin inhibits the reaction [SLCO1B3 protein results in increased import of Sulfobromophthalein] (PMID 22394605)
- naringin inhibits the reaction [SLCO1B3 protein results in increased import of Sulfobromophthalein] (PMID 22394605)
- Nateglinide inhibits the reaction [SLCO1B3 protein results in increased uptake of Sulfobromophthalein] (PMID 23121773)
- Pioglitazone affects the reaction [SLCO1B3 protein results in increased uptake of Sulfobromophthalein] (PMID 23121773)
- Pravastatin inhibits the reaction [SLCO1B3 protein results in increased uptake of Sulfobromophthalein] (PMID 21430235)
- Quercetin inhibits the reaction [SLCO1B3 protein results in increased import of Sulfobromophthalein] (PMID 22394605)
- Rifampin inhibits the reaction [SLCO1B3 protein results in increased uptake of Sulfobromophthalein] (PMID 21430235)
- Rutin inhibits the reaction [SLCO1B3 protein results in increased import of Sulfobromophthalein] (PMID 22394605)
- SLCO1B3 protein affects the import of Sulfobromophthalein (PMID 16046661)
- SLCO1B3 protein results in increased import of Sulfobromophthalein (PMID 22394605)
- SLCO1B3 protein results in increased susceptibility to Sulfobromophthalein (PMID 20171238)
- SLCO1B3 protein results in increased uptake of Sulfobromophthalein (PMID 21430235, 23121773)
- Sulfobromophthalein inhibits the reaction [SLCO1B3 protein results in increased import of cyanoginosin LR] (PMID 17369605)
- Sulfobromophthalein inhibits the reaction [SLCO1B3 protein results in increased susceptibility to cyanoginosin LR] (PMID 20171238, 26134461)
- Sulfobromophthalein inhibits the reaction [SLCO1B3 protein results in increased susceptibility to Okadaic Acid] (PMID 26134461)
- Sulfobromophthalein inhibits the reaction [SLCO1B3 protein results in increased uptake of (5-(3-(4-(2-bromo-5-fluorophenoxy)piperidin-1-yl)isoxazol-5-yl)-2H-tetrazol-2-yl)acetic acid] (PMID 21661758)
- Sulfobromophthalein inhibits the reaction [SLCO1B3 protein results in increased uptake of Atorvastatin] (PMID 25106415)
- Budesonide inhibits the reaction [SLCO2B1 protein results in increased uptake of Sulfobromophthalein] (PMID 21430235)
- Cyclosporine inhibits the reaction [SLCO2B1 protein results in increased uptake of Sulfobromophthalein] (PMID 21430235)
- glimepiride inhibits the reaction [SLCO2B1 protein results in increased uptake of Sulfobromophthalein] (PMID 23121773)
- Nateglinide inhibits the reaction [SLCO2B1 protein results in increased uptake of Sulfobromophthalein] (PMID 23121773)
- Pioglitazone affects the reaction [SLCO2B1 protein results in increased uptake of Sulfobromophthalein] (PMID 23121773)
- Pravastatin inhibits the reaction [SLCO2B1 protein results in increased uptake of Sulfobromophthalein] (PMID 21430235)
- Rifampin inhibits the reaction [SLCO2B1 protein results in increased uptake of Sulfobromophthalein] (PMID 21430235)
- SLCO2B1 protein affects the import of Sulfobromophthalein (PMID 16046661)
- SLCO2B1 protein results in increased uptake of Sulfobromophthalein (PMID 21430235, 23121773)
- Sulfobromophthalein inhibits the reaction [SLCO2B1 protein results in increased import of estrone sulfate] (PMID 27450509)
- Sulfobromophthalein inhibits the reaction [SLCO2B1 protein results in increased uptake of Atorvastatin] (PMID 25106415)

Effects on cell and tissue processes:
- Sulfobromophthalein inhibits the reaction [cyanoginosin LR results in increased apoptotic process], in HEK293 Cells (PMID 17369605)
- Sulfobromophthalein inhibits the reaction [bisphenol A analog results in increased negative regulation of cell population proliferation], in Placenta, Trophoblasts, Cell Line, Tumor (PMID 35041905)
- Sulfobromophthalein affects organic anion transport, in Caco-2 Cells (PMID 28552774)
- [Sulfobromophthalein affects organic anion transport] which results in decreased uptake of perfluorooctanoic acid, in Caco-2 Cells (PMID 28552774)
- Sulfobromophthalein inhibits the reaction [[SLCO1B1 protein results in increased susceptibility to Okadaic Acid] which results in decreased protein serine/threonine phosphatase activity], in HEK293 Cells (PMID 26134461)
- Sulfobromophthalein inhibits the reaction [[SLCO1B3 protein results in increased susceptibility to Okadaic Acid] which results in decreased protein serine/threonine phosphatase activity], in HEK293 Cells (PMID 26134461)
- Sulfobromophthalein results in decreased thyroid hormone transport, in Madin Darby Canine Kidney Cells (PMID 28119167)
